Biosynthetic Pathways of Protectins and Maresins in Macrophages and MaR-2 in Brown Adipose Tissue Activation
Is Lipid Metabolism of Value in Cancer Research and Treatment? Part II: Role of Specialized Pro-Resolving Mediators in Inflammation, Infections, and Cancer. Muhammad Usman Babar, et al. Metabolites. 2024 Jun;14(6). PMC11205484, F2

Biosynthetic Pathways of Protectins and Maresins in Macrophages and MaR-2 in Brown Adipose Tissue Activation. Right Side: The biosynthetic pathway of both Protectins and Maresins as derived in macrophages. Lower Left Corner: In obesity, thermogenesis activates brown adipose tissue (BAT) via cold-induced stimulation of β3-adrenergic receptors and triggers the upregulation of ALOX12 (12-lipoxygenase) and soluble epoxide hydrolase enzymes, leading to the biosynthesis of MaR-2. Bottom Right: In the liver, MaR2 significantly increases levels of both infiltrating CD45+CCR2-Ly6Clo monocytes, triggering receptors expressed on myeloid cells-2 (TREM2)+ Kupffer cells [88]

Possible Homo sapiens genes, matched automatically to the figure's text: LGR6, TREM2, CCR2, HP, COCH
